KAP114 (SGD:S000003210)
GO-CAM causal activity model. Organism: Saccharomyces cerevisiae S288C.

Annotated activities:
- KAP114 acts in protein import into nucleus [mutant phenotype: PMID 10385521]
- KAP114 acts in NLS-bearing protein import into nucleus [mutant phenotype: PMID 12456659]
- KAP114 acts in protein import into nucleus (input SUA7) [direct assay: PMID 15888545]
- KAP114 has nuclear import signal receptor activity [mutant phenotype: PMID 10385521]
- KAP114 has nuclear import signal receptor activity; input SPT15 [physical interaction: PMID 10385521]
Other statements:
- KAP114 (located in cytoplasm) [direct assay: PMID 10385521]
- KAP114 (located in nucleus) [direct assay: PMID 10385521]